flavanone
Homo sapiens, Comparative Toxicogenomics Database, MeSH C028610

Flavanone results in increased expression of protein:
- BAX, CDKN1A, CDKN1B, PPARG, PTEN (PMID 22056764)

Flavanone results in decreased activity of protein:
- CYP1A1, CYP1A2, CYP3A4 (PMID 21053930)
- MAOA (PMID 23009399)

Flavanone results in increased expression of mRNA:
- FAS, FASLG (PMID 22056764)

Flavanone affects the localization of protein:
- CYCS (PMID 22056764)

Flavanone results in increased activity of protein:
- NR1I3 (PMID 28927721)

Flavanone results in increased cleavage of protein:
- PARP1 (PMID 22056764)

Flavanone results in decreased phosphorylation of protein:
- RB1 (PMID 22056764)

Flavanone binds to protein:
- SHBG (PMID 25349334)

Interactions in context:
- [benzoylcarbonyl-aspartyl-glutamyl-valyl-aspartyl-fluoromethyl ketone results in decreased activity of CASP3 protein] which results in decreased susceptibility to flavanone (PMID 22056764)
- flavanone results in increased cleavage of and results in increased activity of CASP3 protein (PMID 22056764)
- [benzyloxycarbonyl-isoleucyl-glutamyl-threonyl-aspartic acid fluoromethyl ketone results in decreased activity of CASP8 protein] which results in decreased susceptibility to flavanone (PMID 22056764)
- flavanone results in increased cleavage of and results in increased activity of CASP8 protein (PMID 22056764)
- flavanone results in increased cleavage of and results in increased activity of CASP9 protein (PMID 22056764)
- flavanone inhibits the reaction [Tetrachlorodibenzodioxin results in increased expression of CYP1A1 mRNA] (PMID 17090139)
- flavanone binds to and results in decreased activity of CYP1B1 protein (PMID 21053930)
- flavanone inhibits the reaction [CYP2C9 protein results in increased hydroxylation of Flurbiprofen] (PMID 21053930)
- flavanone inhibits the reaction [[CYP3A4 protein results in increased oxidation of Midazolam] which results in increased chemical synthesis of 4-hydroxymidazolam] (PMID 21053930)
- flavanone promotes the reaction [[CYP3A4 protein results in increased oxidation of Midazolam] which results in increased chemical synthesis of 1-hydroxymethylmidazolam] (PMID 21053930)
- flavanone results in increased expression of and results in increased phosphorylation of TP53 protein (PMID 22056764)
